Organism: Trichoderma koningii (Hypocrea koningii)

Sub-pathway: pyruvate from D-glyceraldehyde 3-phosphate
Step 1 of 5: Glyceraldehyde-3-phosphate dehydrogenase 1, gene gpd1, UniProt P17729, EC 1.2.1.12
  D-glyceraldehyde 3-phosphate + phosphate + NAD(+) = (2R)-3-phospho-glyceroyl phosphate + NADH + H(+) [RHEA:10300]
  Regulation: Inhibited by koningic acid through the interaction of cysteine residues with koningic acid even at very low concentrations.
  Location: Cytoplasm
Step 1 of 5: Glyceraldehyde-3-phosphate dehydrogenase 2, gene gpd2, UniProt P17730, EC 1.2.1.12
  D-glyceraldehyde 3-phosphate + phosphate + NAD(+) = (2R)-3-phospho-glyceroyl phosphate + NADH + H(+) [RHEA:10300]
  Regulation: Inhibited by koningic acid through the interaction of cysteine residues with koningic acid even at very low concentrations.
  Location: Cytoplasm

Pathway: glycolysis (carbohydrate degradation) in Trichoderma koningii (Hypocrea koningii).
